MNXR114667: 6-methylsalicylate:CoA ligase (AMP-forming)

Reaction: diphosphate (MNXM11) + 6-Methylsalicylyl-CoA (MNXM164375) + AMP (MNXM728294) = 4 H(+) (MNXM1) + 6-methylsalicylate (MNXM2093) + ATP (MNXM3) + CoA (MNXM727276)
Mass and charge balanced.
EC numbers: 6.2.1.-

The same reaction in each source database:
- KEGG R11370 (6-methylsalicylate:CoA ligase (AMP-forming)): ATP + 6-Methylsalicylate + CoA <=> AMP + Diphosphate + 6-Methylsalicylyl-CoA
